Organism: Acidithiobacillus ferrooxidans (Thiobacillus ferrooxidans)

Sub-pathway: L-leucine from 3-methyl-2-oxobutanoate
Step 3 of 4: 3-isopropylmalate dehydrogenase, gene leuB, UniProt Q56268, EC 1.1.1.85
  (2R,3S)-3-isopropylmalate + NAD(+) = 4-methyl-2-oxopentanoate + CO2 + NADH [RHEA:32271] PMID:8282728
  Cofactors: Mg(2+), Mn(2+)
  Regulation: The presence of K(+) or NH4(+) is essential for activity.
  Location: Cytoplasm
  Function: Catalyzes the oxidation of 3-carboxy-2-hydroxy-4-methylpentanoate (3-isopropylmalate) to 3-carboxy-4-methyl-2-oxopentanoate. The product decarboxylates to 4-methyl-2 oxopentanoate. Can also use D-malate and L-malate, with lower efficiency.
  Evidence for the pathway: by sequence model

Pathway: L-leucine biosynthesis (amino-acid biosynthesis) in Acidithiobacillus ferrooxidans (Thiobacillus ferrooxidans).
